EC 2.1.1.77: protein-L-isoaspartate(D-aspartate) O-methyltransferase (BRENDA) (part 5 of 5)
Reaction: S-adenosyl-L-methionine + protein L-isoaspartate = S-adenosyl-L-homocysteine + protein L-isoaspartate alpha-methyl ester

Protein in Xenopus laevis: studied in [Aswad 1987, Ota 1988, Boivin 1995, Thapar 2000, Lowenson 2001]
Natural substrates and products in Xenopus laevis: S-adenosyl-L-methionine + protein L-isoaspartate -> S-adenosyl-L-homocysteine + protein L-isoaspartate alpha-methyl ester (key role in degradation or repair of deamination damaged proteins) [Aswad 1987]; S-adenosyl-L-methionine + protein L-isoaspartate -> S-adenosyl-L-homocysteine + protein L-isoaspartate alpha-methyl ester [Ota 1988, Boivin 1995, Thapar 2000, Lowenson 2001]
Substrates and products in Xenopus laevis: S-adenosyl-L-methionine + protein L-isoaspartate -> S-adenosyl-L-homocysteine + protein L-isoaspartate alpha-methyl ester [Aswad 1987]; S-adenosyl-L-methionine + calmodulin -> S-adenosyl-L-homocysteine + ? [Lowenson 2001]
Localisation in Xenopus laevis: cytoplasm [Boivin 1995, Thapar 2000]
Source tissue in Xenopus laevis: oocyte [Aswad 1987, Ota 1988, Boivin 1995, Thapar 2000, Lowenson 2001]
Molecular weight in Xenopus laevis: 34000 Da (SDS-PAGE) [Boivin 1995]

Protein in Oryctolagus cuniculus: rabbit [Ota 1988, Ingrosso 1991]; new Zealand white [Boivin 1995]
Natural substrates and products in Oryctolagus cuniculus: S-adenosyl-L-methionine + protein L-isoaspartate -> S-adenosyl-L-homocysteine + protein L-isoaspartate alpha-methyl ester [Ota 1988, Ingrosso 1991, Boivin 1995]
Source tissue in Oryctolagus cuniculus: brain [Ota 1988, Ingrosso 1991, Boivin 1995]; heart [Ota 1988, Ingrosso 1991, Boivin 1995]; liver [Ota 1988, Ingrosso 1991]; muscle [Ota 1988, Ingrosso 1991]

Protein in Rattus norvegicus Sprague-Dawley: Sprague-Dawley [Gingras 1991, Boivin 1995]
Natural substrates and products in Rattus norvegicus Sprague-Dawley: S-adenosyl-L-methionine + protein L-isoaspartate <=> S-adenosyl-L-homocysteine + protein L-isoaspartate alpha-methyl ester (post-translational covalent modification) [Gingras 1991]; S-adenosyl-L-methionine + protein L-isoaspartate -> S-adenosyl-L-homocysteine + protein L-isoaspartate alpha-methyl ester [Boivin 1995]
Substrates and products in Rattus norvegicus Sprague-Dawley: S-adenosyl-L-methionine + gelatin I -> S-adenosyl-L-homocysteine + ? [Gingras 1991]; S-adenosyl-L-methionine + ovalbumin -> S-adenosyl-L-homocysteine + ? [Gingras 1991]; S-adenosyl-L-methionine + protein L-isoaspartate <=> S-adenosyl-L-homocysteine + protein L-isoaspartate alpha-methyl ester [Gingras 1991]

Protein in Torpedo ocellata: studied in [Ota 1988, Boivin 1995]
Natural substrates and products in Torpedo ocellata: S-adenosyl-L-methionine + protein L-isoaspartate -> S-adenosyl-L-homocysteine + protein L-isoaspartate alpha-methyl ester [Ota 1988, Boivin 1995]
Source tissue in Torpedo ocellata: electric organ [Boivin 1995]
Molecular weight in Torpedo ocellata: 29000 Da [Ota 1988]; 30000 Da (SDS-PAGE) [Boivin 1995]

Protein in Oryza sativa M-101: studied in [Thapar 2001]
Natural substrates and products in Oryza sativa M-101: S-adenosyl-L-methionine + protein L-isoaspartate -> S-adenosyl-L-homocysteine + protein L-isoaspartate alpha-methyl ester [Thapar 2001]
Substrates and products in Oryza sativa M-101: S-adenosyl-L-methionine + KASA-L-isoAsp-LAKY -> S-adenosyl-L-homocysteine + ? [Thapar 2001]; S-adenosyl-L-methionine + ovalbumin -> S-adenosyl-L-homocysteine + ? [Thapar 2001]; S-adenosyl-L-methionine + VYP-L-isoAsp-HA -> S-adenosyl-L-homocysteine + ? [Thapar 2001]

Protein in Salmonella enterica subsp. enterica serovar Typhimurium: studied in [Aswad 1987, Gilbert 1988, Ingrosso 1989, Fu 1991, Ingrosso 1991]
Natural substrates and products in Salmonella enterica subsp. enterica serovar Typhimurium: S-adenosyl-L-methionine + protein L-isoaspartate -> S-adenosyl-L-homocysteine + protein L-isoaspartate alpha-methyl ester (key role in degradation or repair of deamination damaged proteins) [Aswad 1987]; S-adenosyl-L-methionine + protein L-isoaspartate -> S-adenosyl-L-homocysteine + protein L-isoaspartate alpha-methyl ester [Gilbert 1988, Ingrosso 1989, Fu 1991, Ingrosso 1991]
Substrates and products in Salmonella enterica subsp. enterica serovar Typhimurium: S-adenosyl-L-methionine + protein L-isoaspartate -> S-adenosyl-L-homocysteine + protein L-isoaspartate alpha-methyl ester [Aswad 1987]

Protein in Solanum lycopersicum: tomato, Mill. [Thapar 2000]
Natural substrates and products in Solanum lycopersicum: S-adenosyl-L-methionine + protein L-isoaspartate -> S-adenosyl-L-homocysteine + protein L-isoaspartate alpha-methyl ester [Thapar 2000]
Source tissue in Solanum lycopersicum: leaf [Thapar 2000]; seed [Thapar 2000]

Protein in Caenorhabditis elegans N2: studied in [Thapar 2001, Khare 2011]
Natural substrates and products in Caenorhabditis elegans N2: S-adenosyl-L-methionine + protein L-isoaspartate -> S-adenosyl-L-homocysteine + protein L-isoaspartate alpha-methyl ester [Thapar 2001, Khare 2011]
Substrates and products in Caenorhabditis elegans N2: S-adenosyl-L-methionine + ovalbumin -> S-adenosyl-L-homocysteine + ? [Thapar 2001]; S-adenosyl-L-methionine + KASA-L-isoaspartyl-LAKY -> S-adenosyl-L-homocysteine + ? [Khare 2011]

Protein in Drosophila sp. (in: flies): studied in [Lanthier 2004]
Substrates and products in Drosophila sp. (in: flies): S-adenosyl-L-methionine + protein L-isoaspartate -> S-adenosyl-L-homocysteine + protein L-isoaspartate alpha-methyl ester (repairs abnormal aspartyl residues accumulated in vivo in type-I collagen and restores cell migration) [Lanthier 2004]
Application in Drosophila sp. (in: flies): medicine (L-isoaspartyl residue formation in extracellular matrix proteins such as type -I collagen could play an important role in reducing cell migration. PIMT could be a therapeutic tool to restore normal cell migration in pathological conditions where cell motility is crucial) [Lanthier 2004]
Names used in Drosophila sp. (in: flies): L-isoaspartyl methyltransferase [Lanthier 2004]

Protein in Agaricus bisporus: mushroom [Johnson 1991]
Natural substrates and products in Agaricus bisporus: S-adenosyl-L-methionine + protein L-isoaspartate -> S-adenosyl-L-homocysteine + protein L-isoaspartate alpha-methyl ester (implicated in the repair or degradation of age-damaged proteins that contain atypical L-isoaspartyl residues) [Johnson 1991]
Substrates and products in Agaricus bisporus: S-adenosyl-L-methionine + protein L-isoaspartate -> S-adenosyl-L-homocysteine + protein L-isoaspartate alpha-methyl ester [Johnson 1991]

Protein in Armadillidium pulchellum: pill woodlouse [Johnson 1991]
Natural substrates and products in Armadillidium pulchellum: S-adenosyl-L-methionine + protein L-isoaspartate -> S-adenosyl-L-homocysteine + protein L-isoaspartate alpha-methyl ester (implicated in the repair or degradation of age-damaged proteins that contain atypical L-isoaspartyl residues) [Johnson 1991]
Substrates and products in Armadillidium pulchellum: S-adenosyl-L-methionine + protein L-isoaspartate -> S-adenosyl-L-homocysteine + protein L-isoaspartate alpha-methyl ester [Johnson 1991]

Protein in Limax maximus: great slug [Johnson 1991]
Natural substrates and products in Limax maximus: S-adenosyl-L-methionine + protein L-isoaspartate -> S-adenosyl-L-homocysteine + protein L-isoaspartate alpha-methyl ester (implicated in the repair or degradation of age-damaged proteins that contain atypical L-isoaspartyl residues) [Johnson 1991]
Substrates and products in Limax maximus: S-adenosyl-L-methionine + protein L-isoaspartate -> S-adenosyl-L-homocysteine + protein L-isoaspartate alpha-methyl ester [Johnson 1991]

Protein in Arabidopsis thaliana Heynh.: PIMT2 (Q64J17) (Heynh.) [Xu 2004]
Substrates and products in Arabidopsis thaliana Heynh.: S-adenosyl-L-methionine + protein L-isoaspartate -> S-adenosyl-L-homocysteine + protein L-isoaspartate alpha-methyl ester (the spontaneous and deleterious conversion of L-asparaginyl and L-aspartyl protein residues to L-iso-Asp or D-Asp occurs as a proteins age and is accelerated under stressful conditions. Arabidopsis thaliana contains two genes (At3g48330 and At5g50240) encoding protein-L-isoaspartate methyltransferase, an enzyme capable of correcting this damage) [Xu 2004]; S-adenosyl-L-methionine + protein L-isoaspartate -> S-adenosyl-L-homocysteine + protein L-isoaspartate alpha-methyl ester (the spontaneous and deleterious conversion of L-asparaginyl and L-aspartyl protein residues to L-iso-Asp or D-Asp occurs as a proteins age and is accelerated under stressful conditions. Arabidopsis thaliana Heynh. contains two genes (At3g48330 and At5g50240) encoding protein-L-isoaspartate methyltransferase, an enzyme capable of correcting this damage) [Xu 2004]

Protein in Caenorhabditis elegans PL51: studied in [Khare 2011]
Natural substrates and products in Caenorhabditis elegans PL51: S-adenosyl-L-methionine + protein L-isoaspartate -> S-adenosyl-L-homocysteine + protein L-isoaspartate alpha-methyl ester [Khare 2011]
Substrates and products in Caenorhabditis elegans PL51: S-adenosyl-L-methionine + KASA-L-isoaspartyl-LAKY -> S-adenosyl-L-homocysteine + ? [Khare 2011]

Protein in Vibrio cholerae serotype O1 ATCC 39541: pcm (A5F9C1) [Chatterjee 2015]
Natural substrates and products in Vibrio cholerae serotype O1 ATCC 39541: S-adenosyl-L-methionine + protein L-isoaspartate -> S-adenosyl-L-homocysteine + protein L-isoaspartate alpha-methyl ester [Chatterjee 2015]
Substrates and products in Vibrio cholerae serotype O1 ATCC 39541: S-adenosyl-L-methionine + VYP(L-isoaspartate)HA -> S-adenosyl-L-homocysteine + VYP(L-isoaspartate alpha-methyl ester)HA [Chatterjee 2015]

Protein in Equus sp.: horse [Ota 1988]
Molecular weight in Equus sp.: 25400-26000 Da [Ota 1988]

Protein in Archaeoglobus fulgidus / Methanocaldococcus jannaschii / Methanothermobacter thermautotrophicus: studied in [Ichikawa 1998]
Natural substrates and products in Archaeoglobus fulgidus / Methanocaldococcus jannaschii / Methanothermobacter thermautotrophicus: S-adenosyl-L-methionine + protein L-isoaspartate -> S-adenosyl-L-homocysteine + protein L-isoaspartate alpha-methyl ester [Ichikawa 1998]

Protein in Salmonella enterica subsp. enterica E-5591: serovar typhimurium [Pesingi 2017]
Natural substrates and products in Salmonella enterica subsp. enterica E-5591: S-adenosyl-L-methionine + protein L-isoaspartate -> S-adenosyl-L-homocysteine + protein L-isoaspartate alpha-methyl ester [Pesingi 2017]

Protein in Salmonella enterica subsp. enterica E-2375: serovar typhimurium [Kumawat 2016]
Natural substrates and products in Salmonella enterica subsp. enterica E-2375: S-adenosyl-L-methionine + protein L-isoaspartate -> S-adenosyl-L-homocysteine + protein L-isoaspartate alpha-methyl ester [Kumawat 2016]

Protein in no activity in Aquifex aeolicus / no activity in Bacillus subtilis / no activity in Borrelia burgdorferi / no activity in Haemophilus influenzae / no activity in Mycoplasma genitalium / no activity in Mycoplasma pneumoniae / no activity in Sinorhizobium meliloti / no activity in Treponema pallidum: studied in [Ichikawa 1998]

References:
[Aswad 1987] Aswad, D.W.; Johnson, B.A. The unusual substrate specificity of eukaryotic protein carboxyl methyltranferases (1987), Trends Biochem. Sci., 12, 155-158.
[Gilbert 1988] Gilbert, J.M.; Fowler, A.; Bleibaum, J.; Clarke, S. Purification of homologous protein carboxyl methyltransferase isozymes from human and bovine erythrocytes (1988), Biochemistry, 27, 5227-5233.
[Ota 1988] Ota, I.M.; Gilbert, J.M.; Clarke, S. Two major isozymes of the protein D-aspartyl/L-isoaspartyl methyltransferase from human erythrocytes (1988), Biochem. Biophys. Res. Commun., 151, 1136-1143.
[Ingrosso 1989] Ingrosso, D.; Fowler, A.V.; Bleibaum, J.; Clarke, S. Sequence of the D-aspartyl/L-isoaspartyl protein methyltransferase from human erythrocytes. Common sequence motifs for protein, DNA, RNA, and small molecule S-adenosylmethionine-dependent methyltransferases (1989), J. Biol. Chem., 264, 20131-20139.
[Fu 1991] Fu, J.C.; Ding, L.; Clarke, S. Purification, gene cloning, and sequence analysis of an L-isoaspartyl protein carboxyl methyltransferase from Escherichia coli [published erratum appears in J Biol Chem 1992 Jun 5;267(16):11660] (1991), J. Biol. Chem., 266, 14562-14572.
[Gingras 1991] Gingras, D.; Menard, P.; Beliveau, R. Protein carboxyl methylation in kidney brush-border membranes (1991), Biochim. Biophys. Acta, 1066, 261-267.
[Ingrosso 1991] Ingrosso, D.; Kagan, R.M.; Clarke, S. Distinct C-terminal sequences of isozymes I and II of the human erythrocyte L-isoaspartyl/D-aspartyl protein methyltransferase [published erratum appears in Biochem Biophys Res Commun 1991 Apr 15;176(1):549] (1991), Biochem. Biophys. Res. Commun., 175, 351-358.
[Johnson 1991] Johnson, B.A.; Ngo, S.Q.; Aswad, D.W. Widespread phylogenetic distribution of a protein methyltransferase that modifies L-isoaspartyl residues (1991), Biochem. Int., 24, 841-847.
[Boivin 1995] Boivin, D.; Bilodeau, D.; Beliveau, R. Immunochemical characterization of L-isoaspartyl-protein carboxyl methyltransferase from mammalian tissues (1995), Biochem. J., 309, 993-998.
[Ichikawa 1998] Ichikawa, J.K.; Clarke, S. A highly active protein repair enzyme from an extreme thermophile: the L-isoaspartyl methyltransferase from Thermotoga maritima (1998), Arch. Biochem. Biophys., 358, 222-231.
[Thapar 2000] Thapar, N.; Clarke, S. Expression, Purification, and Characterization of the Protein Repair L-Isoaspartyl Methyltransferase from Arabidopsis thaliana (2000), Protein Expr. Purif., 20, 237-251.
[Lowenson 2001] Lowenson, J.D.; Kim, E.; Young, S.G.; Clarke, S. Limited accumulation of damaged proteins in L-isoaspartyl (D-aspartyl) O-methyltransferase-deficient mice (2001), J. Biol. Chem., 276, 20695-20702.
[Thapar 2001] Thapar, N.; Kim, A.K.; Clarke, S. Distinct patterns of expression but similar biochemical properties of protein L-isoaspartyl methyltransferase in higher plants (2001), Plant Physiol., 125, 1023-1035.
[Lanthier 2004] Lanthier, J.; Desrosiers, R.R. Protein L-isoaspartyl methyltransferase repairs abnormal aspartyl residues accumulated in vivo in type-I collagen and restores cell migration (2004), Exp. Cell Res., 293, 96-105.
[Xu 2004] Xu, Q.; Belcastro, M.P.; Villa, S.T.; Dinkins, R.D.; Clarke, S.G.; Downie, A.B. A second protein L-isoaspartyl methyltransferase gene in Arabidopsis produces two transcripts whose products are sequestered in the nucleus (2004), Plant Physiol., 136, 2652-2664.
[Khare 2011] Khare, S.; Linster, C.L.; Clarke, S.G. The interplay between protein L-isoaspartyl methyltransferase activity and insulin-like signaling to extend lifespan in Caenorhabditis elegans (2011), PLoS ONE, 6, e20850.
[Chatterjee 2015] Chatterjee, T.; Mukherjee, D.; Banerjee, M.; Chatterjee, B.K.; Chakrabarti, P. Crystal structure and activity of protein L-isoaspartyl-O-methyltransferase from Vibrio cholerae, and the effect of AdoHcy binding (2015), Arch. Biochem. Biophys., 583, 140-149 .
[Pesingi 2017] Pesingi, P.K.; Kumawat, M.; Behera, P.; Dixit, S.K.; Agarwal, R.K.; Goswami, T.K.; Mahawar, M. Protein-L-isoaspartyl methyltransferase (PIMT) is required for survival of Salmonella Typhimurium at 42°C and contributes to the virulence in poultry (2017), Front. Microbiol., 8, 361 .
[Kumawat 2016] Kumawat, M.; Pesingi, P.K.; Agarwal, R.K.; Goswami, T.K.; Mahawar, M. Contribution of protein isoaspartate methyl transferase (PIMT) in the survival of Salmonella Typhimurium under oxidative stress and virulence (2016), Int. J. Med. Microbiol., 306, 222-230 .